Organism: Homo sapiens

Regulation collected from pathway and interaction resources:
1. MAPK14 (Mitogen-activated protein kinase 14) acts on [this gene product] [ELM, NetworKIN, SPIKE; PMID 26538579, 17570479, 20936779]
2. Signalling regulators without a cited paper, each acts on [this gene product]: CHEK1 [HPRD, PhosphoSite, iPTMnet]
3. AR (Androgen receptor) regulates transcription of [this gene product] [HTRIdb; PMID 20610535]
4. FOXP3 (Forkhead box protein P3) regulates transcription of [this gene product] [HTRIdb; PMID 20554955]
5. Transcription factors without a cited paper, each regulates transcription of [this gene product]: E2F1 [PAZAR, RegNetwork, TRED, DoRothEA confidence A]
6. hsa-miR-363-3p targets the mRNA of [this gene product] [miRTarBase; PMID 23975832]
7. Phosphorylation at Ser1749 by CHEK1 [HPRD, PhosphoSite]
8. Binding partners, no direction known: APTX [HPRD, SPIKE; PMID 16713569]; ATXN1 [HPRD, IntAct, Lit-BM-17, SPIKE; PMID 16713569, 23414517]; EMG1 [HPRD, SPIKE; PMID 16169070, 17145710]; RAB1A [HPRD, SPIKE; PMID 16169070, 16713569]; SMAD3 [HPRD, Lit-BM-17, SPIKE; PMID 15231748, 21988832, 16713569]

Intercellular roles and location: intracellular

Target: HIVEP1
Identifier: P15822
Protein name: Zinc finger protein 40